Pathway: IMP biosynthesis via de novo pathway
Organism: Mycobacterium leprae (strain Br4923)

Class: Purine metabolism

Sub-pathway: 5-amino-1-(5-phospho-D-ribosyl)imidazole from N(2)-formyl-N(1)-(5-phospho-D-ribosyl)glycinamide
Step 1 of 2: Phosphoribosylformylglycinamidine synthase subunit PurL, gene purL (MLBr02211), UniProt B8ZSV5, EC 6.3.5.3
  N(2)-formyl-N(1)-(5-phospho-beta-D-ribosyl)glycinamide + L-glutamine + ATP + H2O = 2-formamido-N(1)-(5-O-phospho-beta-D-ribosyl)acetamidine + L-glutamate + ADP + phosphate + H(+) [RHEA:17129]
  Location: Cytoplasm
  Function: Part of the phosphoribosylformylglycinamidine synthase complex involved in the purines biosynthetic pathway. Catalyzes the ATP-dependent conversion of formylglycinamide ribonucleotide (FGAR) and glutamine to yield formylglycinamidine ribonucleotide (FGAM) and glutamate. The FGAM synthase complex is composed of three subunits. PurQ produces an ammonia molecule by converting glutamine to glutamate. PurL transfers the ammonia molecule to FGAR to form FGAM in an ATP-dependent manner. PurS interacts with PurQ and PurL and is thought to assist in the transfer of the ammonia molecule from PurQ to PurL.
  Evidence for the pathway: by sequence model

Sub-pathway: 5-amino-1-(5-phospho-D-ribosyl)imidazole-4-carboxamide from 5-amino-1-(5-phospho-D-ribosyl)imidazole-4-carboxylate
Step 1 of 2: Phosphoribosylaminoimidazole-succinocarboxamide synthase, gene purC (MLBr02227), UniProt B8ZSW0, EC 6.3.2.6
  5-amino-1-(5-phospho-D-ribosyl)imidazole-4-carboxylate + L-aspartate + ATP = (2S)-2-[5-amino-1-(5-phospho-beta-D-ribosyl)imidazole-4-carboxamido]succinate + ADP + phosphate + 2 H(+) [RHEA:22628]
  Evidence for the pathway: by sequence model

Sub-pathway: 5-formamido-1-(5-phospho-D-ribosyl)imidazole-4-carboxamide from 5-amino-1-(5-phospho-D-ribosyl)imidazole-4-carboxamide (10-formyl THF route)
Step 1 of 1: Bifunctional purine biosynthesis protein PurH, gene purH (MLBr00161), UniProt B8ZU05, EC 2.1.2.3, 3.5.4.10
  (6R)-10-formyltetrahydrofolate + 5-amino-1-(5-phospho-beta-D-ribosyl)imidazole-4-carboxamide = 5-formamido-1-(5-phospho-D-ribosyl)imidazole-4-carboxamide + (6S)-5,6,7,8-tetrahydrofolate [RHEA:22192]
  IMP + H2O = 5-formamido-1-(5-phospho-D-ribosyl)imidazole-4-carboxamide [RHEA:18445]
  Evidence for the pathway: by sequence model

Sub-pathway: IMP from 5-formamido-1-(5-phospho-D-ribosyl)imidazole-4-carboxamide
Step 1 of 1: Bifunctional purine biosynthesis protein PurH, gene purH (MLBr00161), UniProt B8ZU05, EC 2.1.2.3, 3.5.4.10
  (6R)-10-formyltetrahydrofolate + 5-amino-1-(5-phospho-beta-D-ribosyl)imidazole-4-carboxamide = 5-formamido-1-(5-phospho-D-ribosyl)imidazole-4-carboxamide + (6S)-5,6,7,8-tetrahydrofolate [RHEA:22192]
  IMP + H2O = 5-formamido-1-(5-phospho-D-ribosyl)imidazole-4-carboxamide [RHEA:18445]
  Evidence for the pathway: by sequence model
